A lipid-related gene of Homo sapiens (LIPID MAPS Proteome Database).

Summary: This gene belongs to the short chain dehydrogenase/reductase superfamily. It encodes a reductase enzyme involved in the first step of wax biosynthesis wherein fatty acids are converted to fatty alcohols. The encoded peroxisomal protein utilizes saturated fatty acids of 16 or 18 carbons as preferred substrates. Alternatively spliced transcript variants have been observed for this gene. Related pseudogenes have been identified on chromosomes 2, 14 and 22. [provided by RefSeq, Nov 2012]
KEGG pathways: Peroxisome
Reactome pathways: Peroxisomal lipid metabolism; Plasmalogen biosynthesis
GO function: fatty-acyl-CoA reductase (alcohol-forming) activity (IEA)
Domains: Fatty acyl-CoA reductase; Male sterility, NAD-binding; NAD(P)-binding domain

Name of this entry: FAR2, fatty acyl CoA reductase 2 (Homo sapiens).